Relations of Homo sapiens JAK3 in NCI Pathway Interaction Database, through Pathway Commons
Pathway Commons derived these pairs by rule from the database's reactions. Any PMIDs belong to those reactions, and may not test the pair.

JAK3 catalyses a step that follows the step catalysed by PIP5K1A [PMID 1652056, 7982920, 8052307, 8632828, 9029085, 9307042 and 25 more]; PIP5K1B [PMID 1652056, 7982920, 8052307, 8632828, 9029085, 9307042 and 30 more]; PIP5K1C [PMID 1652056, 7982920, 8052307, 8632828, 9029085, 9307042 and 30 more]; PITPNA [PMID 1652056, 7982920, 8052307, 9029085, 9307042, 9593664 and 24 more].
JAK3 catalyses a step that precedes the step catalysed by CSF2 [PMID 1652056, 7556092, 7982920, 8052307, 8643691, 9029085 and 34 more]; CSF2RA [PMID 1652056, 7556092, 7982920, 8052307, 8643691, 9029085 and 34 more]; CSF2RB [PMID 1652056, 7556092, 7982920, 8052307, 8643691, 9029085 and 34 more]; INPPL1 [PMID 1652056, 7556092, 7982920, 8052307, 8643691, 9029085 and 34 more].